ZNF91: innate immunity interactions
Curated in InnateDB. Organism: Homo sapiens.

ZNF91 interacts with ELAVL1 (physical association; ZNF91 rna). anti bait coimmunoprecipitation, epithelial cell, cervical cancer cell line, PMID 19322201